phenylethanol glycoconjugate biosynthesis

Organisms with evidence: not recorded in this copy
Source: MetaCyc

Identifier: PWY-7074
Pathway class: Aromatic Compound Biosynthesis; Aroma Compound Biosynthesis
Linked pathways: 2-phenylethanol -> phenylethanol biosynthesis
Expected taxonomic range: Spermatophyta
Expected taxonomic range: Spermatophyta

Reaction steps:
1. 2-phenylethyl β-D-glucopyranoside + H2O => 2-phenylethanol + D-glucopyranose (EC 3.2.1.-; RXN-13541)
   enzyme: 2-phenylethyl β-D-glucopyranoside glucosidase, gene not recorded (protein 2-phenylethyl β-D-glucopyranoside glucosidase; subunit + 2-phenylethyl β-D-glucopyranoside glucosidase; subunit)
   follows step 2
2. UDP-α-D-glucose + 2-phenylethanol => 2-phenylethyl β-D-glucopyranoside + UDP + H+ (EC 2.4.1.-; RXN-13540)
   enzyme: 2-phenylethanol glucosyltransferase, gene not recorded
